IDENTIFICATION AND DESCRIPTION OF A NOVEL MURINE MODEL FOR POLYTRAUMA AND SHOCK
IDENTIFICATION AND DESCRIPTION OF A NOVEL MURINE MODEL FOR POLYTRAUMA AND SHOCK. Lori F Gentile, et al. Crit Care Med. ;41(4):1075-1085. PMC3666582, F7

IL-10 signaling pathway at two hours is differentially expressed between the PT and TH murine models.

Text mining of the figure suggests these Homo sapiens genes: LBP, TRAF6, TYK2, STAT3, HMOX1
